p38 cascade ( IL-1 signaling pathway (through p38 cascade) )

Organism: Homo sapiens
Source: INOH (Pathway Commons 12) P127

References, PMID: 12620219, 14665666

Steps in order:

Step 1. Phosphorylation
MKK → MKK_p {phosphorylated}
Compartment: cytosol
Catalysed by: TAK1_p_act {phosphorylated}
Where:
  MKK: any of MAP2K5, MAP2K4, MAP2K7, MAP2K1, MAP2K6, MAP2K3, MAP2K2
  MKK_p: any of MAP2K5, MAP2K4, MAP2K7, MAP2K1, MAP2K6, MAP2K3, MAP2K2
  TAK1_p_act: family of Homo sapiens MAP3K7; Caenorhabditis elegans mom-4
References, PMID: 12217523, 12620219, 14665666
Next: step 2

Step 2. Phosphorylation
p38 + JNK → JNK_p {phosphorylated} + p38_p {phosphorylated}
Compartment: cytosol
Catalysed by: MKK_p {phosphorylated}, obsolete activation of JUN kinase activity
Where:
  p38: any of MAPK14, MAPK13, MAPK12, MAPK11
  JNK: any of MAPK8, MAPK9, MAPK10
  JNK_p: any of MAPK8, MAPK9, MAPK10
  p38_p: any of MAPK14, MAPK13, MAPK12, MAPK11
References, PMID: 12217523, 11460167, 12620219, 14665666
Next: step 3

Step 3. Translocation
JNK_p {phosphorylated} [cytosol] + p38_p {phosphorylated} [cytosol] → p38_p {phosphorylated} [nucleus] + JNK_p {phosphorylated} [nucleus]
Regulated by: nuclear pore complex [nuclear membrane]
References, PMID: 12620219, 14665666
Next: step 4

Step 4. Phosphorylation
ATF-2 → ATF-2_p {phosphorylated at 71, phosphorylated at 69}
Compartment: nucleus
Catalysed by: p38_p {phosphorylated}
Where:
  ATF-2: any of ATF2
  ATF-2_p: any of ATF2
References, PMID: 11274345, 14665666

Participating genes (16): ATF2, MAP2K1, MAP2K2, MAP2K3, MAP2K4, MAP2K5, MAP2K6, MAP2K7, MAP3K7, MAPK10, MAPK11, MAPK12, MAPK13, MAPK14, MAPK8, MAPK9
Caenorhabditis elegans genes: mom-4